Automatic matches of the figure's words to Homo sapiens gene names (unchecked): HSPG2, PLCE1, PLCZ1, PLCB1, PLCB2, PLCB3, PLCB4, PLCD1, PLCD3, PLCD4, PLCG1, PLCG2, FGFR1, FGFR2, FGFR3, FGFR4, FGFRL1, ZSWIM2, IDH2, IDH1, DECR1, JAK1, JAK2, JAK3, TYK2, EPHB2, MAPK1, MAPK3, AKT1, AKT2, AKT3, PRRT2, PRKCA, PRKCB, PRKCD, PRKCE, PRKCG, PRKCH, PRKCI, PRKCQ, PRKCZ, PRKD3, STAT3, H1-0, H1-1, H1-2, H1-3, H1-4, H1-5, H1-6, H1-7, H1-8, H1-10, H2AB1, H2AJ, H2AZ2, H2AX, MACROH2A1, MACROH2A2, H2AZ1, H2AC1, H2AC6, H2AC7, H2AC12, H2AC14, H2AC21, H2AC20, H2AC25, H2BC1, H2BC3, H2BC5, H2BC9, H2BC11, H2BC12, H2BC13, H2BC14, H2BC15, H2BC17, H2BC18, H2BC19P, H2BC20P, H2BC21, H2BC26, H2BC12L, H2BW2, H2BW1, H3-4, H3-5, H4C7, NTRK1, NTRK2, NTRK3, PDCD1, RPL17, CD274, RPL29P31, PIK3CA, PIK3CB, PIK3CD, PIK3CG, PIK3R3, PIK3R4, PIK3R5, PIK3R6, PIK3R1, PIK3R2

Caption: Key signaling pathways for FDA-approved molecular-directed drugs for the treatment of advanced CCA in the palliative setting. (A) FGFR signaling pathway. (B) IDH signaling pathway. (C) Mechanism of immune checkpoint inhibition. (D) NTRK signaling pathway. 1 Durvalumab/pembrolizumab in combination with gemcitabine/cisplatin for all-comers, pembrolizumab monotherapy for MSI-high/TMB-high. Created and modified with Biorender
Paper: Current and Future Therapeutic Targets for Directed Molecular Therapies in Cholangiocarcinoma. Philipp Heumann, et al. Cancers (Basel). 2024 May;16(9). PMC11083102, F4
Pathway figure: Key signaling pathways for FDA-approved molecular-directed drugs for the treatment of advanced CCA in the palliative setting
